SLC26A4-AS1 (Homo sapiens): relations recorded in Comparative Toxicogenomics Database

SLC26A4-AS1 is affected by aflatoxin B1 [PMID 27153756]; benzo[a]pyrene [PMID 27901495]; propofol [PMID 35238236].